Idi1 (MGI:MGI:2442264)
GO-CAM causal activity model. Organism: Mus musculus.

Other statements:
- Idi1 (located in mitochondrion) [high throughput direct assay: PMID 18614015]
- Idi1 (located in peroxisome) [sequence orthology: GO_REF:0000008]